Pathway figure: TOR-LARP1-5′TOP signaling regulates ribosome biogenesis through both conserved and evolving mechanisms in eukaryotes
Paper: Parallel global profiling of plant TOR dynamics reveals a conserved role for LARP1 in translation. M Regina Scarpin, et al. eLife. 2020;9:e58795. PMC7584452, F6

Caption: (A) Across eukaryotic lineages, TORC1 coordinates metabolism with ribosome biogenesis. When glucose (or ATP), amino acids, and nucleotides are sufficiently available, TOR promotes ribosome biogenesis at multiple levels, including transcriptional, translational, and post-translational controls. (B) Comparative global profiling in Arabidopsis and humans presented here revealed a set of ‘core’ 5′TOP mRNAs that are regulated by the TOR-LARP1-5′TOP signaling axis. (C) We propose that TOR-LARP1-5′TOP signaling evolved an early role in regulating ribosome biogenesis in the last common ancestor of plants and animals by controlling translation of ribosome biogenesis (RiBi)-associated mRNAs. Subsequently, plants exapted this signaling axis to regulate the expression of other mRNAs that encode, for example, proteins involved in hormone signaling and developmental patterning. Animal ancestors adapted the TOR-LARP1-5′TOP pathway to directly control expression of ribosomal protein mRNAs themselves, rather than diverse upstream RiBi mRNAs. Other lineages, including a recent ancestor of Saccharomyces cerevisiae, lost the LARP1 pathway, and presumably coordinate ribosome biogenesis downstream of TOR through other mechanisms.
